Image-guided genomics of phenotypically heterogeneous populations reveals vascular signalling during symbiotic collective cancer invasion
Image-guided genomics of phenotypically heterogeneous populations reveals vascular signalling during symbiotic collective cancer invasion. J. Konen, et al. Nat Commun. 2017;8:15078. PMC5437311, Figure 8

A collective invasion pack shows phenotypic heterogeneity consisting of at least two subpopulations, a highly invasive leader cell (red) at the front of the pack and follower cells (green) immediately attached to and following the leader cell. The leader cell has increased VEGFA secretion, which promotes the motility and invasion of the follower cells. Other vasculogenesis signalling molecules are also utilized in the cell:cell communication between leader and follower cells, including VEGFR1, VEGFR2, VE-cadherin and Notch1 (not shown in the model for brevity); This atypical VEGF-based signalling allows for successful chain formation during invasion. Concomitantly, leader cells secrete excess fibronectin, which activates the canonical integrin/FAK pathway. This pathway allows for leader cells to create force to move the invasive pack forward into the microenvironment. Conversely, follower cells are a highly proliferative population that promote leader cell growth via a secreted factor, whereas leader cells secrete a factor that hinders follower cell growth. These data support a symbiotic relationship in the collective invasion pack in which the follower cells promote leader cell survival and leader cells promote follower cell escape.

Text mining of the figure suggests these Homo sapiens genes: VEGFA, VEGFB, PTK2, VEGFC, PGF, VEGFD
